A glycan

Properties
Mass: 3724.4
Composition: (Gal)3 (GalNAc)1 (GlcNAc)6 (LFuc)1 (Man)3 (Neu5Ac)4

The glycan described above: (Gal)3 (GalNAc)1 (GlcNAc)6 (LFuc)1 (Man)3 (Neu5Ac)4
KEGG glycan G06317

Cross-references
CCSD
GlyTouCan: G96081GH
JCGGDB: JCGG-STR012363
